Biological effect of PARPi on cancer cells
Combined PARP Inhibition and Immune Checkpoint Therapy in Solid Tumors. Florent Peyraud, et al. Cancers (Basel). 2020 Jun;12(6):1502. PMC7352466, F2

Biological effect of PARPi on cancer cells. (a) PARPi delays DNA repair that generates double-strand breaks (DSB) and catastrophic unrepaired DNA damages in tumor cells, increasing neoantigens load and tumor mutation burden; (b) DSB induced by PARPi in tumor cells produce double-strand DNA (dsDNA) fragments that, through cyclic GMP-AMP synthase (cGAS) binding, lead to stimulator or interferon genes (STING) activation and the generation of a type I interferon (IFN) response. This upregulates chemokines CCL5 and CXCL10 leading to T cell recruitment; (c) Upregulation of PD-L1 via STING pathway lead to T cell exhaustion.

Automatic matches of the figure's words to Homo sapiens gene names (unchecked): CXCL10, CCL5, TBK1, IRF3, CGAS
